GOLGA7: pathway-derived functional interactions
Reactome functional interaction network. Organism: Homo sapiens.

GOLGA7 acts on [catalysis] HRAS, KRAS, NRAS.
GOLGA7 is functionally linked, without direction, to [same complex] ZDHHC5, ZDHHC9.